Relations of Homo sapiens RP9P in Comparative Toxicogenomics Database, through Pathway Commons
Pathway Commons computed the links between genes from records about chemicals. Many just mean that two genes share a chemical or a treatment in the cited papers.

RP9P has its expression controlled by RGS2 [PMID 34170685].
RP9P is affected by Lactic Acid [PMID 30851411]; N,N-diethyl-m-toluamide [PMID 28991164]; Zinc deficiency [PMID 18593933]; acrylamide [PMID 32763439]; aristolochic acid A [PMID 33212167]; benzo[a]pyrene [PMID 27901495]; cisplatin [PMID 27392435, 27594783]; ethyl methanesulfonate [PMID 23649840]; ethylbenzene [PMID 26018793]; fipronil [PMID 28991164]; methyl methanesulfonate [PMID 23649840]; paracetamol [PMID 29067470]; quercetin [PMID 21632981]; toluene [PMID 26018793]; xylene [PMID 26018793].